Dynamics of Choline-Containing Phospholipids in Traumatic Brain Injury and Associated Comorbidities
Dynamics of Choline-Containing Phospholipids in Traumatic Brain Injury and Associated Comorbidities. Sana Javaid, et al. Int J Mol Sci. 2021 Nov;22(21):11313. PMC8583393, F4

The depiction of biosynthesis and degradation of phosphatidylcholine. In the anabolic pathway, phosphorylation of choline takes place by choline kinase (CK), yielding phosphocholine, which is followed by condensation of phosphocholine catalyzed by cytidylyltransferase (CT), resulting in the formation of CDP-choline. Later, the coupling of phosphatidic acid and CDP-choline by choline-phosphotransferase (CPT) results in phosphatidylcholine synthesis. The breakdown of phosphatidylcholine results in the formation of lyso-phosphatidylcholine and free fatty acids (FFA) in the presence of PLA2. Lyso-PC quickly hydrolyzed to form FFA and glycerophosphocholine that form free choline, or phosphocholine through hydrolysis, by the action of alkaline phosphatase.
